Category: Urination Disorders
Organism: Homo sapiens
Source: DisGeNet, disease

Members (4):
- NOS1, NPPA, TRPV4, TTPA